Proliferation vs
PUF-8, a Pumilio Homolog, Inhibits the Proliferative Fate in the Caenorhabditis elegans Germline. Hilary Racher, et al. G3 (Bethesda). 2012 Oct;2(10):1197-1205. PMC3464112, F1

Proliferation vs. meiotic entry decision in the C. elegans germline. (A) A simplified genetic pathway showing the proteins involved in regulating the proliferation vs. meiotic entry decision. LAG-2, which is expressed on the somatic DTC at the distal end of the gonad, interacts with the GLP-1/Notch receptor that is expressed on the germ cells. This is thought to cause the intracellular portion of GLP-1, ICD, to translocate to the nucleus and interact with the LAG-1 transcription factor, turning on genes necessary for proliferation. GLP-1/Notch signaling inhibits the activities of two redundant pathways (GLD-1 and GLD-2 pathways), through the activity of two PUF proteins, FBF-1 and FBF-2. The GLD-1 and GLD-2 pathways promote meiotic entry and/or inhibit the proliferative fate. (B) Gene model of puf-8 illustrating the positions of the exons (boxes) and introns (connecting lines), as well as the 5′ and 3′ UTRs (black boxes) and the region encoding the eight PUF domain repeats (gray box). Also shown is the location of the puf-8(oz192) lesion, which results in a premature stop codon in the second PUF repeat, and the deletion associated with the puf-8(q725) allele.

Automatic matches of the figure's words to Caenorhabditis elegans gene names (unchecked): nos-3, gld-1, glp-1, gld-2, gld-3
